MNXR182975: reaction in the MetaNetX namespace

Reaction: UDP + H(+) + Trigalactosyl-diacylglycerol = UDP-alpha-D-galactose + 2,3-Di-O-acyl-1-O-(6-O-alpha-D-galactosyl-beta-D-galactosyl)-D- glycerol
Mass and charge balanced.
Compounds:
- UDP (MNXM1102128; chebi:58223), C9H11N2O12P2, charge -3, SMILES O=C1C=CN([C@@H]2O[C@H](COP(=O)([O-])OP(=O)([O-])[O-])[C@@H](O)[C@H]2O)C(=O)N1
- H(+) (MNXM1; mnx:PROTON), H, charge 1, SMILES [H+]
- Trigalactosyl-diacylglycerol (MNXM731446; keggC:C06036), C23H36O20*2, charge 0, SMILES [*]C(=O)OC[C@H](CO[C@@H]1O[C@H](CO[C@H]2O[C@H](CO[C@H]3O[C@H](CO)[C@H](O)[C@H](O)[C@H]3O)[C@H](O)[C@H](O)[C@H]2O)[C@H](O)[C@H](O)[C@H]1O)OC([*])=O
- UDP-alpha-D-galactose (MNXM1104754; chebi:66914), C15H22N2O17P2, charge -2, SMILES O=C1C=CN([C@@H]2O[C@H](COP(=O)([O-])OP(=O)([O-])O[C@H]3O[C@H](CO)[C@H](O)[C@H](O)[C@H]3O)[C@@H](O)[C@H]2O)C(=O)N1
- 2,3-Di-O-acyl-1-O-(6-O-alpha-D-galactosyl-beta-D-galactosyl)-D- glycerol (MNXM34411; seedM:cpd12633), C17H26O15*2, charge 0, SMILES [*]C(=O)OC[C@H](CO[C@@H]1O[C@H](CO[C@H]2O[C@H](CO)[C@H](O)[C@H](O)[C@H]2O)[C@H](O)[C@H](O)[C@H]1O)OC([*])=O

The same reaction in each source database:
- ModelSEED rxn39481: UDP + TGDG = UDP-galactose + 2,3-Di-O-acyl-1-O-(6-O-alpha-D-galactosyl-beta-D-galactosyl)-D- glycerol
